Equation: (3S)-3-hydroxycyclohexane-1-carbonyl-CoA + NADP(+) = (5S)-5-hydroxycyclohex-1-ene-1-carbonyl-CoA + NADPH + H(+)
Left side:
- (3S)-3-hydroxycyclohexane-1-carbonyl-CoA [(3S)-3-hydroxycyclohexane-1-carbonyl-CoA(4−)]: CHEBI:144831; formula C28H42N7O18P3S, charge -4; SMILES CC(C)(COP(=O)([O-])OP(=O)([O-])OC[C@H]1O[C@@H](n2cnc3c(N)ncnc32)[C@H](O)[C@@H]1OP(=O)([O-])[O-])[C@@H](O)C(=O)NCCC(=O)NCCSC(=O)C1CCC[C@H](O)C1
- NADP(+) [NADP(3−)]: CHEBI:58349; formula C21H25N7O17P3, charge -3; SMILES NC(=O)c1ccc[n+]([C@@H]2O[C@H](COP(=O)([O-])OP(=O)([O-])OC[C@H]3O[C@@H](n4cnc5c(N)ncnc54)[C@H](OP(=O)([O-])[O-])[C@@H]3O)[C@@H](O)[C@H]2O)c1
Right side:
- (5S)-5-hydroxycyclohex-1-ene-1-carbonyl-CoA [(5S)-5-hydroxycyclohex-1-ene-1-carbonyl-CoA(4−)]: CHEBI:144830; formula C28H40N7O18P3S, charge -4; SMILES CC(C)(COP(=O)([O-])OP(=O)([O-])OC[C@H]1O[C@@H](n2cnc3c(N)ncnc32)[C@H](O)[C@@H]1OP(=O)([O-])[O-])[C@@H](O)C(=O)NCCC(=O)NCCSC(=O)C1=CCC[C@H](O)C1
- NADPH [NADPH(4−)]: CHEBI:57783; formula C21H26N7O17P3, charge -4; SMILES NC(=O)C1=CN([C@@H]2O[C@H](COP(=O)([O-])OP(=O)([O-])OC[C@H]3O[C@@H](n4cnc5c(N)ncnc54)[C@H](OP(=O)([O-])[O-])[C@@H]3O)[C@@H](O)[C@H]2O)C=CC1
- H(+) [hydron]: CHEBI:15378; formula H, charge 1; SMILES [H+]
Reaction SMILES (left to right): CC(C)(COP(=O)([O-])OP(=O)([O-])OC[C@H]1O[C@@H](N2C=NC3=C2N=CN=C3N)[C@H](O)[C@@H]1OP(=O)([O-])[O-])[C@@H](O)C(=O)NCCC(=O)NCCSC(=O)C1CCC[C@H](O)C1.NC(=O)C1=CC=C[N+]([C@@H]2O[C@H](COP(=O)([O-])OP(=O)([O-])OC[C@H]3O[C@@H](N4C=NC5=C4N=CN=C5N)[C@H](OP(=O)([O-])[O-])[C@@H]3O)[C@@H](O)[C@H]2O)=C1>>CC(C)(COP(=O)([O-])OP(=O)([O-])OC[C@H]1O[C@@H](N2C=NC3=C2N=CN=C3N)[C@H](O)[C@@H]1OP(=O)([O-])[O-])[C@@H](O)C(=O)NCCC(=O)NCCSC(=O)C1=CCC[C@H](O)C1.NC(=O)C1=CN([C@@H]2O[C@H](COP(=O)([O-])OP(=O)([O-])OC[C@H]3O[C@@H](N4C=NC5=C4N=CN=C5N)[C@H](OP(=O)([O-])[O-])[C@@H]3O)[C@@H](O)[C@H]2O)C=CC1.[H+]
Status: approved, chemically balanced.

Enzymes curated in Swiss-Prot (1 proteins, 1 organisms):
- Streptomyces collinus: chcA (P95727; physiological direction right-to-left; experimental; PMID:8955309)

Literature: PMID:1597409, PMID:8955309

Enzyme classification: EC 1.3.1.120, cyclohexane-1-carbonyl-CoA reductase (NADP(+))
Cross-references: MetaCyc RXN-20421
Rhea entry RHEA:61580.
